# Pranoprofen (JP19/INN)
KEGG drug D01578
Also called: Elicapric (TN)

## Properties
Formula: C15H13NO3
Exact mass: 255.0895
Mol weight: 255.27

## Efficacy
Analgesic, Anti-inflammatory, Antipyretic, COX inhibitor

## Targets
PTGS1 (COX1)
PTGS2 (COX2)

## Pathways of the targets
Arachidonic acid metabolism (hsa00590)

## Class
Anti-inflammatory
DG01504  Nonsteroidal anti-inflammatory drug (NSAID)
DG01908  Anti-inflammatory drug, propionic acid derivative

## Classification
Anatomical Therapeutic Chemical (ATC) classification > S SENSORY ORGANS > S01 OPHTHALMOLOGICALS > S01B ANTIINFLAMMATORY AGENTS > S01BC Antiinflammatory agents, non-steroids > S01BC09 Pranoprofen
Therapeutic category of drugs in Japan > 1  Agents affecting nervous system and sensory organs > 13  Agents affecting sensory organs > 131  Ophthalmic agents > 1319  Others
Classification of Japanese OTC drugs > Agents for ophthalmologic use > 62 General eye drops
Risk category of Japanese OTC drugs > Second-class OTC drugs > Inorganic and organic chemicals > Pranoprofen
Drug groups > Anti-inflammatory > DG01504  Nonsteroidal anti-inflammatory drug (NSAID) > DG01908  Anti-inflammatory drug, propionic acid derivative
Drug classes > Anti-inflammatory > DG01504  Nonsteroidal anti-inflammatory drug (NSAID)
Target-based classification of drugs > Enzymes > Oxidoreductases (EC1) > Prostaglandin synthase > PTGS1 (COX1)
Target-based classification of drugs > Enzymes > Oxidoreductases (EC1) > Prostaglandin synthase > PTGS2 (COX2)
Drugs listed in the Japanese Pharmacopoeia > Chemicals
Rx-to-OTC switch list in Japan [br08314.html]

## Comment
Propionic acid derivative
Therapeutic category: 1319
ATC code: S01BC09
Product: D01578<JP>

## Cross-references
CAS: 52549-17-4
PubChem: 7848641
ChEBI: 32040
LigandBox: D01578
J-GLOBAL: J9.293B
